Organism: Homo sapiens

Receptors in cell-cell communication lists:
1. ????: listed by Kirouac 2010

Ligand: Lipoprotein, Lp(a) (LPA)